# MED20 (mediator complex subunit 20)

Organism: Homo sapiens
Source: CollecTRI2
Regulator class: transcription cofactor
Content: signed links from curated resources and from text mining of abstracts (ExTRI2); counts in brackets are statements of an increase or a decrease

Activated targets (1):
- PPARG (peroxisome proliferator activated receptor gamma): ExTRI2; PMID 34233190

Repressed targets (2):
- FASN (fatty acid synthase): ExTRI2; PMID 38168040
- NANOG (Nanog homeobox): ExTRI2; PMID 30571656
